MNXR178883: TRANS-RXNAVI-26524.ce.brachyexp.CPD-8254_CPD-8254

Reaction: PMF [side 1] + fagopyritol B2 [side 1] = PMF [side 2] + fagopyritol B2 [side 2]
Mass and charge balanced. Transport between compartments.
Compounds:
- PMF (MNXM01; mnx:PMF), H, charge 1, SMILES [H+]
- fagopyritol B2 (MNXM11546; metacycM:CPD-8254), C18H32O16, charge 0, SMILES OC[C@H]1O[C@H](OC[C@H]2O[C@H](O[C@H]3[C@@H](O)[C@H](O)[C@H](O)[C@@H](O)[C@@H]3O)[C@H](O)[C@@H](O)[C@H]2O)[C@H](O)[C@@H](O)[C@H]1O

The same reaction in each source database:
- ModelSEED rxn29597 (TRANS-RXNAVI-26524.ce.brachyexp.CPD-8254_CPD-8254): H+ [outside] + O-alpha-D-galactopyranosyl-(1->6)-O-alpha-D-galactopyranosyl-(1->2)-1D-chiro-inositol [outside] = H+ [inside] + O-alpha-D-galactopyranosyl-(1->6)-O-alpha-D-galactopyranosyl-(1->2)-1D-chiro-inositol [inside]
